EIIA
Bacillus subtilis, iPTMnet

Note: the organism is that of the substrates

Substrates (phosphorylation sites) (2):
- manR (transcriptional DNA-binding activator): C415 (UniProt); PMID 23551403
- levE (phosphotransferase system (PTS) fructose-specific enzyme IIB component): H15 (UniProt); PMID 9033408
